Organism: Deinococcus geothermalis (strain DSM 11300 / CIP 105573 / AG-3a)

Member: Acyl carrier protein, gene acpP (Dgeo_0436), UniProt Q1J195
  Location: Cytoplasm
  Function: Carrier of the growing fatty acid chain in fatty acid biosynthesis.
  Evidence for the pathway: by sequence model
Member: Beta-ketoacyl-[acyl-carrier-protein] synthase III, gene fabH (Dgeo_0433), UniProt Q1J198, EC 2.3.1.180
  malonyl-[ACP] + acetyl-CoA + H(+) = 3-oxobutanoyl-[ACP] + CO2 + CoA [RHEA:12080]
  Location: Cytoplasm
  Function: Catalyzes the condensation reaction of fatty acid synthesis by the addition to an acyl acceptor of two carbons from malonyl-ACP. Catalyzes the first condensation reaction which initiates fatty acid synthesis and may therefore play a role in governing the total rate of fatty acid production. Possesses both acetoacetyl-ACP synthase and acetyl transacylase activities. Its substrate specificity determines the biosynthesis of branched-chain and/or straight-chain of fatty acids.
  Evidence for the pathway: by sequence model

Pathway: fatty acid biosynthesis (lipid metabolism) in Deinococcus geothermalis (strain DSM 11300 / CIP 105573 / AG-3a).
